an apo-[c-type cytochrome] with a dislufide bridge (cpd48600) in ModelSEED biochemistry

formula C16H21N7O6R4S2, charge 2; SMILES *[NH2+][C@H]1CSSC[C@@H](C(=O)N[C@@H](Cc2c[nH]c[nH+]2)C(=O)O*)NC(=O)C(*)NC(=O)[C@H](*)NC1=O

MetaCyc Apocytochromes-c-Disulfide

Formed in:
- Apocytochromes-c + a CcmG protein with an internal disulfide bridge <=> an apo-[c-type cytochrome] with a dislufide bridge + a CcmG protein with reduced cysteine residues (rxn57410)
- Apocytochromes-c + a ResA protein with an internal disulfide bridge <=> an apo-[c-type cytochrome] with a dislufide bridge + a ResA protein with reduced cysteine residues (rxn57471)
- Apocytochromes-c + an [oxidized DsbA protein] <=> an apo-[c-type cytochrome] with a dislufide bridge + a [reduced DsbA protein] (rxn57918)